DMK-11 (cpd25918) in ModelSEED biochemistry

formula C65H94O2, charge 0, mass 906.0; SMILES CC(C)=CCC/C(C)=C/CC/C(C)=C/CC/C(C)=C/CC/C(C)=C/CC/C(C)=C/CC/C(C)=C/CC/C(C)=C/CC/C(C)=C/CC/C(C)=C/CC/C(C)=C/CC1=CC(=O)c2ccccc2C1=O; InChIKey ADMOTUBJWLTYAX-SOKMHQJSSA-N

Synonyms: 2-demethylmenaquinone-11; demethylmenaquinone-11

MetaCyc CPD-9969

Formed in:
- Acceptor + DMKH2-11 <=> DMK-11 + Donor-H2 (rxn21454)
Consumed in:
- NADPH + H+ + DMK-11 <=> NADP + DMKH2-11 (rxn36804, EC 1.6.5.2)
- NADH + H+ + DMK-11 <=> NAD + DMKH2-11 (rxn36805, EC 1.6.5.2)